# fin to spoVT operon

Organism: Bacillus subtilis 168
Source: SubtiWiki

Genes in order:
1. fin (BSU_00540): feedback inhibitor of SigF activity
2. mfd (BSU_00550): transcription-repair coupling factor
3. spoVT (BSU_00560): transcriptional regulator

Sigma factor: sigB, sigF, sigG
